Lamivudine Action Pathway
Source: PathBank, through Pathway Commons. Organism: Homo sapiens.
The pairs below are inferred automatically from reactions and complexes. Any citations are for those, not for the pair itself.

Relations between its molecules:
- ATP is used to produce adenosine 5'-monophosphate, diphosphate(4-).
- lamivudine is used to produce Lamivudine-triphosphate.

Genes (0): 
Small molecules (5): ATP; Lamivudine-triphosphate; adenosine 5'-monophosphate; diphosphate(4-); lamivudine